A KEGG ortholog group

## Pathways
  MicroRNAs in cancer (map05206)

## Functional classification
  KEGG Orthology (KO) > Brite Hierarchies > RNA family > Non-coding RNAs
  Non-coding RNAs > Small non-coding RNA > Micro RNA

The ortholog described above: microRNA 9
KEGG ortholog K16977
Symbol: MIR9

## Genes in model organisms
  Homo sapiens (human): MIR9-1, MIR9-2, MIR9-3
  Mus musculus (house mouse): Mir9-1, Mir9-2, Mir9-3
  Drosophila melanogaster (fruit fly): mir-9a
  Rattus norvegicus (rat): Mir9-1, Mir9-2, Mir9-3, Mir3597-1, Mir3597-3, Mir3597-2
  Danio rerio (zebrafish): dre-mir-9-1, mir9-4, mir9-3, mir9-5, mir9-7, mir9-2, mir9-6

## References
  Yuva-Aydemir Y et al. MicroRNA-9: functional evolution of a conserved small regulatory RNA. RNA Biol 8:557-64 (2011) PMID:21697652
